Spop: innate immunity interactions
Curated in InnateDB. Organism: Mus musculus.

Irf8 interacts with Spop (physical association; Spop dna). chromatin immunoprecipitation array, macrophage, ascites, PMID 21731497